Reaction: D-ribulose 5-phosphate (MNXM145) [side 1] + phosphate (MNXM9) [side 2] = D-ribulose 5-phosphate (MNXM145) [side 2] + phosphate (MNXM9) [side 1]
Mass and charge balanced. Transport between compartments.
Compounds:
- D-ribulose 5-phosphate (MNXM145; chebi:58121), C5H9O8P, charge -2, SMILES O=C(CO)[C@H](O)[C@H](O)COP(=O)([O-])[O-]
- phosphate (MNXM9; chebi:43474), HO4P, charge -2, SMILES [H]OP(=O)([O-])[O-]

The same reaction in each source database:
- BiGG: Phosphate [cytosol] + D-Ribulose 5-phosphate [chloroplast] = D-Ribulose 5-phosphate [cytosol] + Phosphate [chloroplast]

Names: Ribulose-5-phosphate: Pi antiporter

Source identifiers: BiGG Ru5PPi_th
MetaNetX MNXR162616
